Organism: Mus musculus
Assembly: Homotrimer

Components:
1. Matn4 (Matrilin-4, UniProt O89029), 3 copies

Evidence: biological system reconstruction evidence based on inference from background scientific knowledge used in manual assertion (ECO:0005547)
References: PMID 15075323, PMID 10367731, PMID 29310791, PMID 11279097

Complex: Matrilin-4 complex
Complex Portal accession: CPX-4661
Also called: Matrilin-4 homotrimer

A extracellular matrix complex that mediates interactions between major components of the extracellular matrix and contributes to their fibrillar network. Compared to cartilage-specific Matrilin-1 and -3, Matrilin-2 and -4 have a broad tissue distribution.

Properties: The structure of all matrilins is conserved: one or two von Willebrand factor A-like domains are interspersed by a variable number of epidermal growth factor (EGF)-like calcium-binding domains and a small, C-terminal coiled-coil alpha-helical domain that facilitates oligomerisation. There is one splice variant in mouse Matn4 that is missing the first von Willebrand factor A-like domain. MW ~ 66.4 kDa

Gene Ontology: matrilin complex (GO:0120216); calcium ion binding (GO:0005509); extracellular matrix structural constituent (GO:0005201); extracellular matrix organization (GO:0030198); extracellular matrix (GO:0031012)